Pathway: AMP biosynthesis via de novo pathway
Organism: Pseudomonas paraeruginosa (strain DSM 24068 / PA7) (Pseudomonas aeruginosa (strain PA7))

Class: Purine metabolism

Sub-pathway: AMP from IMP
Step 1 of 2: Adenylosuccinate synthetase, gene purA (PSPA7_5667), UniProt A6VD51, EC 6.3.4.4
  IMP + L-aspartate + GTP = N(6)-(1,2-dicarboxyethyl)-AMP + GDP + phosphate + 2 H(+) [RHEA:15753]
  Cofactors: Mg(2+)
  Location: Cytoplasm
  Evidence for the pathway: by sequence model
